L-serine biosynthesis II (MetaCyc pathway; reactions matched in BKMS-react)

1. D-glycerate 3-phosphate + H2O = D-glycerate + phosphate
   enzyme: glucose-1-phosphatase (EC 3.1.3.10) [Escherichia coli K-12 agp, yihX]; glycerol-2-phosphatase (EC 3.1.3.19); acid phosphatase (EC 3.1.3.2) [Homo sapiens ACP7, ACP5, ACP1, ACP2, ACP3; Mus musculus Acp7, Acp5, Acp1, Acp2, Acp3; Saccharomyces cerevisiae S288C PHO3, PHO5, PHO11, PHO12, DIA3, LTP1; Escherichia coli K-12 aphA; Arabidopsis thaliana PAP10, PAP11, PAP12, PAP13, PAP15, PAP17, PAP18, PAP19, PAP20, PAP21, PAP22, PAP23]; phosphoglycerate phosphatase (EC 3.1.3.20); 4-phytase (EC 3.1.3.26); N-acylneuraminate-9-phosphatase (EC 3.1.3.29) [Homo sapiens NANP; Mus musculus Nanp]; 3-phosphoglycerate phosphatase (EC 3.1.3.38); sugar-terminal-phosphatase (EC 3.1.3.58); phosphoenolpyruvate phosphatase (EC 3.1.3.60); 3-phytase (EC 3.1.3.8) [Bacillus subtilis subsp. subtilis str. 168 phy]
   note: natural substrates
   ids: KEGG R01511; MetaCyc 3-PHOSPHOGLYCERATE-PHOSPHATASE-RXN; SABIO-RK 10377,1683; BRENDA BR10689,BS64594
2. L-serine + glyoxylate = 3-hydroxypyruvate + glycine
   enzyme: glutamine-pyruvate transaminase (EC 2.6.1.15); glycine-oxaloacetate transaminase (EC 2.6.1.35); glycine transaminase (EC 2.6.1.4) [Homo sapiens AADAT; Mus musculus Aadat; Arabidopsis thaliana GGAT1, GGAT2]; alanine-glyoxylate transaminase (EC 2.6.1.44) [Homo sapiens AGXT, AGXT2; Mus musculus Agxt, Agxt2; Saccharomyces cerevisiae S288C AGX1; Arabidopsis thaliana AGT2, AGT3, At3g08860, GGAT1, GGAT2, AGT1]; serine-glyoxylate transaminase (EC 2.6.1.45) [Arabidopsis thaliana AGT1]; serine-pyruvate transaminase (EC 2.6.1.51) [Homo sapiens AGXT; Mus musculus Agxt; Arabidopsis thaliana AGT1]; aromatic-amino-acid-glyoxylate transaminase (EC 2.6.1.60)
   note: natural substrates
   ids: KEGG R00588; MetaCyc SERINE--GLYOXYLATE-AMINOTRANSFERASE-RXN,SERINE-GLYOXYLATE-AMINOTRANSFERASE-RXN; SABIO-RK 987; BRENDA BR47394
3. L-serine + pyruvate = 3-hydroxypyruvate + L-alanine
   enzyme: alanine-glyoxylate transaminase (EC 2.6.1.44) [Homo sapiens AGXT, AGXT2; Mus musculus Agxt, Agxt2; Saccharomyces cerevisiae S288C AGX1; Arabidopsis thaliana AGT2, AGT3, At3g08860, GGAT1, GGAT2, AGT1]; serine-glyoxylate transaminase (EC 2.6.1.45) [Arabidopsis thaliana AGT1]; serine-pyruvate transaminase (EC 2.6.1.51) [Homo sapiens AGXT; Mus musculus Agxt; Arabidopsis thaliana AGT1]; glutamine-phenylpyruvate transaminase (EC 2.6.1.64) [Homo sapiens KYAT1; Mus musculus Kyat1]; amine transaminase (EC 2.6.1.B16)
   note: natural substrates
   ids: KEGG R00585; MetaCyc SERINE--PYRUVATE-AMINOTRANSFERASE-RXN; SABIO-RK 985; BRENDA BR47698
4. D-glycerate + NAD+ = hydroxypyruvate + NADH + H+
   enzyme: hydroxyphenylpyruvate reductase (EC 1.1.1.237) [Escherichia coli K-12 hcxB]; glyoxylate reductase (EC 1.1.1.26) [Saccharomyces cerevisiae S288C GOR1]; L-lactate dehydrogenase (EC 1.1.1.27) [Homo sapiens LDHAL6A, LDHAL6B, LDHA, LDHB, LDHC; Mus musculus Ldha, Ldhb, Ldhc; Bacillus subtilis subsp. subtilis str. 168 ldh]; D-lactate dehydrogenase (EC 1.1.1.28) [Escherichia coli K-12 ldhA]; glycerate dehydrogenase (EC 1.1.1.29) [Arabidopsis thaliana HPR]; L-serine 3-dehydrogenase (NAD+) (EC 1.1.1.387); 2-hydroxy-3-oxopropionate reductase (EC 1.1.1.60) [Escherichia coli K-12 garR, glxR]; glyoxylate reductase (NADP+) (EC 1.1.1.79) [Homo sapiens GRHPR; Mus musculus Grhpr; Saccharomyces cerevisiae S288C GOR1; Escherichia coli K-12 ghrA, ghrB; Arabidopsis thaliana GLYR1, GLYR2, HPR2, HPR3]; hydroxypyruvate reductase (EC 1.1.1.81) [Homo sapiens GRHPR; Mus musculus Grhpr; Saccharomyces cerevisiae S288C GOR1; Escherichia coli K-12 ghrA, ghrB; Arabidopsis thaliana HPR2, HPR3]; oxaloglycolate reductase (decarboxylating) (EC 1.1.1.92)
   note: NADP+ (see R01392); natural substrates
   ids: KEGG R01388; MetaCyc GLYCERATE-DEHYDROGENASE-RXN,HYDROXYPYRUVATE-REDUCTASE-RXN_WOP; SABIO-RK 426,9902; BRENDA BR29292,BS188418_WOP
5. D-glycerate + NADP+ = hydroxypyruvate + NADPH + H+
   enzyme:  (EC 1.1.1); gluconate 2-dehydrogenase (EC 1.1.1.215) [Escherichia coli K-12 ghrB; Bacillus subtilis subsp. subtilis str. 168 yvcT]; hydroxyphenylpyruvate reductase (EC 1.1.1.237) [Escherichia coli K-12 hcxB]; glyoxylate reductase (EC 1.1.1.26) [Saccharomyces cerevisiae S288C GOR1]; L-lactate dehydrogenase (EC 1.1.1.27) [Homo sapiens LDHAL6A, LDHAL6B, LDHA, LDHB, LDHC; Mus musculus Ldha, Ldhb, Ldhc; Bacillus subtilis subsp. subtilis str. 168 ldh]; glycerate dehydrogenase (EC 1.1.1.29) [Arabidopsis thaliana HPR]; 2-hydroxy-3-oxopropionate reductase (EC 1.1.1.60) [Escherichia coli K-12 garR, glxR]; glyoxylate reductase (NADP+) (EC 1.1.1.79) [Homo sapiens GRHPR; Mus musculus Grhpr; Saccharomyces cerevisiae S288C GOR1; Escherichia coli K-12 ghrA, ghrB; Arabidopsis thaliana GLYR1, GLYR2, HPR2, HPR3]; hydroxypyruvate reductase (EC 1.1.1.81) [Homo sapiens GRHPR; Mus musculus Grhpr; Saccharomyces cerevisiae S288C GOR1; Escherichia coli K-12 ghrA, ghrB; Arabidopsis thaliana HPR2, HPR3]; ketol-acid reductoisomerase (NADP+) (EC 1.1.1.86) [Saccharomyces cerevisiae S288C ILV5; Escherichia coli K-12 ilvC; Arabidopsis thaliana At3g58610; Bacillus subtilis subsp. subtilis str. 168 ilvC]; oxaloglycolate reductase (decarboxylating) (EC 1.1.1.92)
   note: NAD+ (see R01388); natural substrates
   ids: KEGG R01392; MetaCyc HYDROXYPYRUVATE-REDUCTASE-RXN,RXN0-300; SABIO-RK 427; BRENDA BR29341,BS187804
Gene names in square brackets are Swiss-Prot proteins with that EC number.